Relations of Homo sapiens SNORD4B in Comparative Toxicogenomics Database, through Pathway Commons

SNORD4B is affected by (-)-epigallocatechin 3-gallate [PMID 22079256]; Lactic Acid [PMID 30851411]; cisplatin [PMID 27392435]; potassium chromate [PMID 22079256]; versicolorin A [PMID 32106047].